EC 2.7.1.146: ADP-specific phosphofructokinase

Reaction catalysed:
- beta-D-fructose 6-phosphate + ADP = beta-D-fructose 1,6-bisphosphate + AMP + H(+)
Other names: ADP-6-phosphofructokinase; ADP-dependent phosphofructokinase; ADP-Pfk
Comments:
- ADP can be replaced by GDP, ATP and GTP, to a limited extent.
Class: Transferases (EC 2.-.-.-) > Transferring phosphorus-containing groups (EC 2.7.-.-) > Phosphotransferases with an alcohol group as acceptor (EC 2.7.1.-)
Rhea reactions: beta-D-fructose 6-phosphate + ADP = beta-D-fructose 1,6-bisphosphate + AMP + H(+) (RHEA:20105)
Cofactors recorded on its proteins: Mg(2+) (8)
Pathways recorded on its proteins:
- Carbohydrate degradation; glycolysis (8)

Swiss-Prot proteins (8 in 8 organisms):
- Methanocaldococcus jannaschii (strain ATCC 43067 / DSM 2661 / JAL-1 / JCM 10045 / NBRC 100440) (Methanococcus jannaschii): pfkC (Q58999)
- Methanosarcina acetivorans (strain ATCC 35395 / DSM 2834 / JCM 12185 / C2A): pfkC (P58847)
- Pyrococcus abyssi (strain GE5 / Orsay): pfkC (Q9V1A6)
- Pyrococcus furiosus (strain ATCC 43587 / DSM 3638 / JCM 8422 / Vc1): pfkC (Q9V2Z7)
- Pyrococcus horikoshii (strain ATCC 700860 / DSM 12428 / JCM 9974 / NBRC 100139 / OT-3): pfkC (O59355)
- Thermococcus kodakarensis (strain ATCC BAA-918 / JCM 12380 / KOD1) (Pyrococcus kodakaraensis (strain KOD1)): pfkC (Q5JD05)
- Thermococcus litoralis: pfkC (Q977Q3)
- Thermococcus zilligii: pfkC (Q9HH12)
